Organism: Alteromonas mediterranea (strain DSM 17117 / CIP 110805 / LMG 28347 / Deep ecotype)

Sub-pathway: glycine from L-serine
Step 1 of 1: Serine hydroxymethyltransferase, gene glyA1 (MADE_1005185), UniProt B4RV95, EC 2.1.2.1
  (6R)-5,10-methylene-5,6,7,8-tetrahydrofolate + glycine + H2O = (6S)-5,6,7,8-tetrahydrofolate + L-serine [RHEA:15481]
  Cofactors: pyridoxal 5'-phosphate
  Location: Cytoplasm
  Function: Catalyzes the reversible interconversion of serine and glycine with tetrahydrofolate (THF) serving as the one-carbon carrier. This reaction serves as the major source of one-carbon groups required for the biosynthesis of purines, thymidylate, methionine, and other important biomolecules. Also exhibits THF-independent aldolase activity toward beta-hydroxyamino acids, producing glycine and aldehydes, via a retro-aldol mechanism.
  Evidence for the pathway: by sequence model

Pathway: glycine biosynthesis (amino-acid biosynthesis) in Alteromonas mediterranea (strain DSM 17117 / CIP 110805 / LMG 28347 / Deep ecotype).
